Category: Mitochondria;Nucleoplasm
Organism: Homo sapiens
Source: HPA subcellular, additional location

Members (6):
1. DGKA, IFT140, KLC2, PAGE1, PINX1, RRP15